Automatic matches of the figure's words to Homo sapiens gene names (unchecked): GLA, ADA, FADS2, ELOVL5, FADS1, ELOVL2, ACY1, LOX

Caption: Illustration of the LC-PUFA biosynthesis pathway showing how FADS haplotypes utilize dietary n-3 and n-6 PUFAs for the biosynthesis of LC-PUFAs and their bioactive metabolites such as prostaglandins, oxylipins, leukotrienes, thromboxanes, HETEs, protectins and resolvins. Recent studies suggest that genetic variation in FADS1 plays a critical role in impacting the efficiency of the FADS1 (∆5 desaturase) biosynthetic step and this represents the rate-limiting step in the formation of LC-PUFA-containing structural lipids and signaling molecules [,]. In this illustration, genetic control of the FADS1 and FADS2 steps are represented by the valve handle in the FADS steps. When the handle is wide open, as is the case for people with two copies of the derived haplotype, individuals have the ability to more efficiently synthesize LC-PUFAs from dietary 18C-PUFA precursors (n-3 and n-6). When the handle is partially closed, as is the case for people with one copy, individuals have intermediate efficiency. The valve handle is almost closed for people with an ancestral haplotype, and thus the LC-PUFA biosynthesis efficiency is lower. Additionally, the efficiency through the pathway has a direct role on the ratio of n-3 and n-6 LC-PUFAs that accumulate in phospholipid pools (as indicated in the container in this figure). FADS = fatty acid desaturase; ELOVL = fatty acid elongase; LA = linoleic acid; ALA= alpha linolenic acid; DGA = gamma linolenic acid; DGLA= dihomo-gamma-linoleic acid: EsTA= eicosotraenoic acid; EPA=Eicosopentanoic acid; DHA = Docosahexanoic acid; ARA= araquidonic acid; DPA = Docosopentanoic acid; COX = Cyclooxygenase; LOX= lipoxygenase and HUFA-highly unsaturated fatty acids.
Paper: Omega-3 Supplementation and Heart Disease: A Population-Based Diet by Gene Analysis of Clinical Trial Outcomes. Maria Luz Fernandez, et al. Nutrients. 2021 Jul;13(7):2154. PMC8308291, F1
Pathway figure: Omega-3 Supplementation and Heart Disease: A Population-Based Diet by Gene Analysis of Clinical Trial Outcomes
